Acetyl-CoA biosynthesis in Caldicellulosiruptor bescii (strain ATCC BAA-1888 / DSM 6725 / KCTC 15123 / Z-1320) (Anaerocellum thermophilum)

Class: Metabolic intermediate biosynthesis

Sub-pathway: acetyl-CoA from acetate
Step 1 of 2: Acetate kinase, gene ackA (Athe_1493), UniProt B9MJT3, EC 2.7.2.1
  acetate + ATP = acetyl phosphate + ADP [RHEA:11352]
  Cofactors: Mg(2+), Mn(2+)
  Location: Cytoplasm
  Evidence for the pathway: by sequence model
